Pyruvate Metabolism in Escherichia coli APEC O1
Subsystem of iAPECO1_1312, a genome-scale metabolic model of Escherichia coli APEC O1. It holds 11 reactions and 27 genes.

1. Acetyl-CoA synthetase, EC 6.2.1.1
   Acetate + ATP + Coenzyme A -> Acetyl-CoA + AMP + Diphosphate  (cytosol)
   Genes: APECO1_RS23285

2. Acetaldehyde dehydrogenase (acetylating), EC 1.2.1.10
   Acetaldehyde + Coenzyme A + Nicotinamide adenine dinucleotide <-> Acetyl-CoA + H+ + Nicotinamide adenine dinucleotide - reduced  (cytosol)
   Genes: APECO1_RS06570

3. Phosphotransacetylase, EC 2.3.1.8
   Acetyl-CoA + Phosphate <-> Acetyl phosphate + Coenzyme A  (cytosol)
   Genes: pta or APECO1_RS13755

4. Acetate kinase, EC 2.7.2.15, 2.7.2.1
   Acetate + ATP <-> Acetyl phosphate + ADP  (cytosol)
   Genes: APECO1_RS18060 or APECO1_RS12765 or APECO1_RS09905

5. Pyruvate synthase
   Coenzyme A + 2 Flavodoxin semi oxidized + Pyruvate <-> Acetyl-CoA + CO2 + 2 Flavodoxin reduced + H+  (cytosol)
   Genes: (APECO1_RS03335 and APECO1_RS07800) or (APECO1_RS16435 and APECO1_RS07800)

6. Alcohol dehydrogenase (ethanol), EC 1.1.1.71, 1.1.1.1
   Ethanol + Nicotinamide adenine dinucleotide <-> Acetaldehyde + H+ + Nicotinamide adenine dinucleotide - reduced  (cytosol)
   Genes: APECO1_RS08185 or APECO1_RS06570 or APECO1_RS01845

7. D-lactate dehydrogenase, EC 1.1.1.28
   D-Lactate + Nicotinamide adenine dinucleotide <-> H+ + Nicotinamide adenine dinucleotide - reduced + Pyruvate  (cytosol)
   Genes: APECO1_RS11935 or APECO1_RS07815

8. Pyruvate formate lyase, EC 2.3.1.54
   Coenzyme A + Pyruvate -> Acetyl-CoA + Formate  (cytosol)
   Genes: (APECO1_RS04415 and APECO1_RS18055) or (APECO1_RS22545 and APECO1_RS22550) or ((APECO1_RS04415 and APECO1_RS18055) and APECO1_RS14580)

9. Formate-hydrogen lyase
   Formate + H+ -> CO2 + Hydrogen  (cytosol)
   Genes: APECO1_RS23360 and (APECO1_RS15475 and APECO1_RS15480 and hycE [APECO1_RS15485] and hycD [APECO1_RS15490] and APECO1_RS15495 and APECO1_RS15500) Closed in the default model.

10. Pyruvate flavodoxin oxidoreductase, EC 1.2.7.-, 1.2.7.1
   Coenzyme A + Flavodoxin (oxidized) - obsolete + H+ + Pyruvate -> Acetyl-CoA + CO2 + Flavodoxin (reduced) - obsolete  (cytosol)
   Genes: (APECO1_RS03335 and APECO1_RS07800) or (APECO1_RS16435 and APECO1_RS07800)

11. Oxaloacetate decarboxylase, EC 4.1.1.3, 1.1.1.38, 1.1.1.40
   H+ + Oxaloacetate -> CO2 + Pyruvate  (cytosol)
   Genes: APECO1_RS09910

Genes: APECO1_RS06570, APECO1_RS23285, APECO1_RS18060, APECO1_RS12765, APECO1_RS09905, APECO1_RS08185, APECO1_RS01845, APECO1_RS23360, APECO1_RS15475, APECO1_RS15480, hycE, hycD, APECO1_RS15495, APECO1_RS15500, APECO1_RS11935, APECO1_RS07815, APECO1_RS09910, APECO1_RS04415, APECO1_RS18055, APECO1_RS22545, APECO1_RS22550, APECO1_RS14580, pta, APECO1_RS13755, APECO1_RS03335, APECO1_RS07800, APECO1_RS16435